Organism: Bombyx mori (Silk moth)

Member: Cholesterol 7-desaturase nvd, gene nvd-Bm, UniProt Q1JUZ2, EC 1.14.19.21
  cholesterol + NADPH + O2 + H(+) => 7-dehydrocholesterol + NADP(+) + 2 H2O [RHEA:45024] PMID:21632547
  cholesterol + NADH + O2 + H(+) => 7-dehydrocholesterol + NAD(+) + 2 H2O [RHEA:51644] PMID:21632547
  Cofactors: [2Fe-2S] cluster
  Location: Membrane; Single-pass membrane protein
  Evidence for the pathway: curator inference (PMID:21632547)

Pathway: dafachronic acid biosynthesis (steroid hormone biosynthesis) in Bombyx mori (Silk moth).
